Insulin signaling pathway
SyNDI: synchronous network data integration framework. Erno Lindfors, et al. BMC Bioinformatics. 2018;19:403. PMC6219086, F6

DE genes on “Insulin Signaling” pathway upon S. aureus infection, human pathway on the top part and mouse on the bottom. See legend in Fig. for additional information on coloring scheme. The human pathway contains 226 nodes and 25 edges and the mouse pathway 195 nodes and 15 edges. Additional_file_.zip contains an Insulin_Signaling_human_mouse.cys file which can be opened on Cytoscape to view these pathways with better resolution

Text mining of the figure suggests these Homo sapiens genes: INSR, PIK3CA, PIK3CB, GRB2, RAF1, GRB14, SHC2, SHC3, PIK3CD, IRS2, IRS4, PIK3CG, GAB1, PIK3C2G, PIK3C3, SOS2, PFKM, PFKL, LIPE, MAPK3, MAPK4, MAPK6, MAP3K4, MAPK7, MAP3K6, GYS1, GYS2, SGK2, TSC1, AKT1, TSC2, AKT2, GSK3A, GSK3B, RHEB, MAP3K7, PTPRF, MAPK9, PRKCA, MAPK10, PTPN1, PRKCD, MAPK11, MAP3K10, MAPK12, MAPK13, MAP3K11, MAP3K12, MAPK14, PTEN, ARF1, FLOT2, PRKCH, ARF6, RHOJ, RAB4A, PRKCI, PTPN11, CBL, CBLB, MYO1C, PRKCQ, STXBP1, MAP3K14, INPP4A, EIF4EBP1, STXBP2, PRKCZ, MAP2K3, MAP2K4, MAP4K2, EIF4E, TRIB3, STXBP3, STXBP4, VAMP2, SOCS1, CRK, RAPGEF1, PRKAA1, EHD1, SOCS3, SRF, PRKAA2, IKBKB, EHD2, MAP4K4, MAP2K6, EGR1, RHOQ, XBP1, FOS, JUN, SNAP23, SNAP25, PIK3C2A, IRS1, SHC1, GRB10, RRAD, SOS1, RAC1, MAP3K1, MAP3K2, MAP3K3, MAP3K8, MAP3K9, MAP3K13, MAP4K1, MAP4K3, MAP4K5, MINK1, MAPK1, MAPK8, PDPK1, ENPP1, PPP1CC, GYG1, INPPL1, FLOT1, SORBS1, KIF3A, CAP1, TBC1D4, MAP2K5, CBLC, ELK1, FAS
Text mining of the figure suggests these Mus musculus genes: Insr, Pik3ca, Pik3cb, Grb2, Raf1, Grb14, Shc2, Shc3, Pik3cd, Pik3r3, Irs2, Irs4, Pik3cg, Pik3r4, Gab1, Pik3c2g, Pik3c3, Sos2, Pfkm, Pfkl, Rps6ka3, Lipe, Rps6ka4, Mapk3, Mapk4, Map3k4, Mapk7, Map3k6, tor, Gys1, Gys2, Rps6ka6, Sgk2, Tsc1, Akt1, Tsc2, Akt2, Gsk3a, Gsk3b, Rheb, Map3k7, Ptprf, Mapk9, Prkca, Mapk10, Ptpn1, Prkcd, Mapk11, Map3k10, Mapk12, Mapk13, Map3k11, Map3k12, Mapk14, Pten, Arf1, Flot2, Prkch, Arf6, Rhoj, Rab4a, Prkci, Ptpn11, Cbl, Cblb, Myo1c, Prkcq, Stxbp1, Map3k14, Map2k1, Inpp4a, Rps6kb1, Eif4ebp1, Stxbp2, Prkcz, Map2k3, Map2k2, Map2k4, Map4k2, Rps6kb2, Eif4e, Trib3, Stxbp3, Stxbp4, Vamp2, Socs1, Crk, Rapgef1, Prkaa1, Ehd1, Socs3, Srf, Prkaa2, Ikbkb, Ehd2, Map4k4, Map2k7, Map2k6, Egr1, Rhoq, Stx4a, Xbp1, Fos, Jun, Snap23, Snap25, fc, Pik3c2a, Pik3r1, Irs1, Irs3, Shc1, Pik3r2, Grb10, Rrad, Rps6ka2, Sos1, Rac1, Map3k1, Map3k2, Map3k3, Map3k8, Map3k9, Map3k13, Map4k1, Map4k3, Map4k5, Mink1, Mapk1, Mapk8, Pdpk1, Enpp1, Ppp1cc, Gyg1, Inppl1, Flot1, Sorbs1, Kif3a, Cap1, Tbc1d4, Map2k5, Cblc, Elk1, Fas, Igf1r, ap, Apk
